2,3-Dihydroxy-1,1,1-trichloro-2,2-bis(4'-chlorophenyl)ethane
KEGG compound C06650
Also called: 2,3-Dihydroxy-DDT

Properties
  Formula: C14H9Cl5O2
  Exact mass: 383.9045
  Mol weight: 386.48

Reactions
  2,3-Dihydroxy-1,1,1-trichloro-2,2-bis(4'-chlorophenyl)ethane + Oxygen <=> 6-Oxo-2-hydroxy-7-(4'-chlorophenyl)-3,8,8,8-tetrachloroocta-2E,4E-dienoate (R05257, EC 1.13.11.-)
  cis-2,3-Dihydrodiol 1,1,1-trichloro-2,2-bis(4'-chlorophenyl)ethane + NAD+ <=> 2,3-Dihydroxy-1,1,1-trichloro-2,2-bis(4'-chlorophenyl)ethane + NADH + H+ (R05395, EC 1.3.1.-)
  cis-2,3-Dihydrodiol 1,1,1-trichloro-2,2-bis(4'-chlorophenyl)ethane + NADP+ <=> 2,3-Dihydroxy-1,1,1-trichloro-2,2-bis(4'-chlorophenyl)ethane + NADPH + H+ (R05396, EC 1.3.1.-)

Cross-references
  PubChem: 8876
  NIKKAJI: J2.762.621A
